Pathway figure: Plant hormone signal transduction pathway and gene expression patterns in walnut leaves under SA treatment and cold stress
Paper: Comparative Transcriptomics and Metabolomics Analysis Revealed the Mechanism of Exogenous Salicylic Acid Improving the Cold Tolerance of Walnut. Jingmiao Li, et al. Int J Mol Sci. 2026 Apr;27(7). PMC13072996, F9
Automatic matches of the figure's words to Homo sapiens gene names (unchecked): NPR1, AR, SNRK, C4B

Caption: Plant hormone signal transduction pathway and gene expression patterns in walnut leaves under SA treatment and cold stress. → represents direct action; ⇢ represents indirect action; represents inhibition. Heatmaps show log10-transformed FPKM values of differentially expressed genes (DEGs)
